A human signalling or metabolic network element (an asterisk marks a variant)

[Definition]
E7 -> PSMC1 -> RB1

[Steps]
(1) E7 (Alphapapillomavirus protein E7) activates PSMC1.
(2) PSMC1 acts upstream of RB1.

[Perturbants]
- K21809 (E7)  E7; HPV protein E7

[Genes]
- PSMC1; proteasome 26S subunit, ATPase 1 (GeneID 5700)
- RB1; RB transcriptional corepressor 1 (GeneID 5925)

Name of this network: HPV E7 to cell cycle G1/S
KEGG network element N00365, Homo sapiens
Type: Pathogen

[Network maps]
- Human papillomavirus (HPV) (nt06166)

[Pathways]
- Human papillomavirus infection (hsa05165)

[Diseases]
- Cervical cancer (H00030)

[References]
- Berezutskaya E and Bagchi S. The human papillomavirus E7 oncoprotein functionally interacts with the S4 subunit of the 26 S proteasome. J Biol Chem 272:30135-40 (1997) PMID:9374493
- zur Hausen H. Papillomaviruses causing cancer: evasion from host-cell control in early events in carcinogenesis. J Natl Cancer Inst 92:690-8 (2000) doi:10.1093/jnci/92.9.690
- Narisawa-Saito M and Kiyono T. Basic mechanisms of high-risk human papillomavirus-induced carcinogenesis: roles of E6 and E7 proteins. Cancer Sci 98:1505-11 (2007) doi:10.1111/j.1349-7006.2007.00546.x
- Motoyama S et al. The role of human papilloma virus in the molecular biology of cervical carcinogenesis. Kobe J Med Sci 50:9-19 (2004)
